Pathway: GMP biosynthesis
Organism: Clostridium botulinum (strain Loch Maree / Type A3)

Class: Purine metabolism

Sub-pathway: GMP from XMP (L-Gln route)
Step 1 of 1: GMP synthase [glutamine-hydrolyzing], gene guaA (CLK_2711), UniProt B1L1J7, EC 6.3.5.2
  XMP + L-glutamine + ATP + H2O = GMP + L-glutamate + AMP + diphosphate + 2 H(+) [RHEA:11680]
  Function: Catalyzes the synthesis of GMP from XMP.
  Evidence for the pathway: by sequence model
